cg1032 regulon
Corynebacterium glutamicum ATCC 13032, CoryneRegNet 7

Repressed targets (2):
Operon starting at cg1032
  - cg1032: site ttcagcaacagctgta and ttcagcgcatgctgac, experimental
  - cg1033: experimental
